WNK4
Mus musculus, iPTMnet

Note: the organism is that of the substrates

Substrates (phosphorylation sites) (3):
- Nedd4l (neural precursor cell expressed, developmentally down-regulated gene 4-like): S371 (UniProt); PMID 11742982
- Oxsr1 (oxidative-stress responsive 1): T185 (UniProt); PMID 21486947
- Stk39 (serine/threonine kinase 39): T243 (UniProt); PMID 16382158
